Relations of Homo sapiens 17beta-hydroxy-5alpha-androstan-3-one in Comparative Toxicogenomics Database, through Pathway Commons

17beta-hydroxy-5alpha-androstan-3-one is produced from androst-4-ene-3,17-dione.